Pathway: L-histidine biosynthesis
Organism: Candida albicans (Yeast)

Class: Amino-acid biosynthesis

Sub-pathway: L-histidine from 5-phospho-alpha-D-ribose 1-diphosphate
Step 2 of 9: Histidine biosynthesis trifunctional protein, gene HIS4, UniProt O74712, EC 3.5.4.19, 3.6.1.31, 1.1.1.23
  1-(5-phospho-beta-D-ribosyl)-5'-AMP + H2O = 1-(5-phospho-beta-D-ribosyl)-5-[(5-phospho-beta-D-ribosylamino)methylideneamino]imidazole-4-carboxamide [RHEA:20049]
  1-(5-phospho-beta-D-ribosyl)-ATP + H2O = 1-(5-phospho-beta-D-ribosyl)-5'-AMP + diphosphate + H(+) [RHEA:22828]
  L-histidinol + 2 NAD(+) + H2O = L-histidine + 2 NADH + 3 H(+) [RHEA:20641]
  Cofactors: Zn(2+)
Step 3 of 9: Histidine biosynthesis trifunctional protein, gene HIS4, UniProt O74712, EC 3.5.4.19, 3.6.1.31, 1.1.1.23
  1-(5-phospho-beta-D-ribosyl)-5'-AMP + H2O = 1-(5-phospho-beta-D-ribosyl)-5-[(5-phospho-beta-D-ribosylamino)methylideneamino]imidazole-4-carboxamide [RHEA:20049]
  1-(5-phospho-beta-D-ribosyl)-ATP + H2O = 1-(5-phospho-beta-D-ribosyl)-5'-AMP + diphosphate + H(+) [RHEA:22828]
  L-histidinol + 2 NAD(+) + H2O = L-histidine + 2 NADH + 3 H(+) [RHEA:20641]
  Cofactors: Zn(2+)
Step 4 of 9: 1-(5-phosphoribosyl)-5-[(5-phosphoribosylamino)methylideneamino] imidazole-4-carboxamide isomerase, gene HIS6, UniProt Q9HFV5, EC 5.3.1.16
  1-(5-phospho-beta-D-ribosyl)-5-[(5-phospho-beta-D-ribosylamino)methylideneamino]imidazole-4-carboxamide = 5-[(5-phospho-1-deoxy-D-ribulos-1-ylimino)methylamino]-1-(5-phospho-beta-D-ribosyl)imidazole-4-carboxamide [RHEA:15469]
  Location: Cytoplasm
Step 6 of 9: Imidazoleglycerol-phosphate dehydratase, gene HIS3, UniProt P56090, EC 4.2.1.19
  D-erythro-1-(imidazol-4-yl)glycerol 3-phosphate = 3-(imidazol-4-yl)-2-oxopropyl phosphate + H2O [RHEA:11040]
Step 9 of 9: Histidine biosynthesis trifunctional protein, gene HIS4, UniProt O74712, EC 3.5.4.19, 3.6.1.31, 1.1.1.23
  1-(5-phospho-beta-D-ribosyl)-5'-AMP + H2O = 1-(5-phospho-beta-D-ribosyl)-5-[(5-phospho-beta-D-ribosylamino)methylideneamino]imidazole-4-carboxamide [RHEA:20049]
  1-(5-phospho-beta-D-ribosyl)-ATP + H2O = 1-(5-phospho-beta-D-ribosyl)-5'-AMP + diphosphate + H(+) [RHEA:22828]
  L-histidinol + 2 NAD(+) + H2O = L-histidine + 2 NADH + 3 H(+) [RHEA:20641]
  Cofactors: Zn(2+)
